Organism: Homo sapiens

Subunits:
DNA (cytosine-5)-methyltransferase 3A (DNMT3A, UniProt Q9Y6K1), EC 2.1.1.37. Required for genome-wide de novo methylation and is essential for the establishment of DNA methylation patterns during development. DNA methylation is coordinated with methylation of histones. It modifies DNA in a non-processive manner and also methylates non-CpG sites. May preferentially methylate DNA linker between 2 nucleosomal cores and is inhibited by histone H1. Plays a role in paternal and maternal imprinting. Required for methylation of most imprinted loci in germ cells. Acts as a transcriptional corepressor for ZNF238. Can actively repress transcription through the recruitment of HDAC activity (By similarity).
Myc proto-oncogene protein (MYC, UniProt P01106). Transcription factor that binds DNA in a non-specific manner, yet also specifically recognizes the core sequence 5'-CAC[GA]TG-3'. Activates the transcription of growth-related genes.
Zinc finger and BTB domain-containing protein 17 (ZBTB17, UniProt Q13105). May function as a housekeeping DNA-binding protein that regulates the expression of specific genes. Has been shown to bind to the promoters of adenovirus major late protein and cyclin D1 and activate transcription. Also has potent growth arrest activity, probably through inhibition of cell cycle progression. Required for early embryonic development during gastrulation

Enzyme or complex: MYC-DNMT3A-ZBTB17 complex